MIBiG BGC0000625: thioviridamide

Organism: Streptomyces olivoviridis (NCBI taxon 67338)
Biosynthetic class: ribosomal, RiPP
Locus: AB819757.1, positions 7448-22902
Annotation: completeness unknown, quality questionable.

Compounds
- thioviridamide: C56H93N14O10S7+, 1345.5239 Da; SMILES CCC(C)C1NC(=O)C(CS\C=C/NC(=O)C(NC(=O)C(CC(C)C)NC(=O)C(C)NC1=O)C(O)C1=CN(C)C=[N+]1C)NC(=O)C(C)NC(=S)C(C)NC(=S)C(C)NC(=S)C(C)NC(=S)C(CCSC)NC(=S)C(NC(=O)C(C)(O)CC(C)=O)C(C)C; bioactivity: cytotoxic; database ids npatlas:NPA011569

Genes, in cluster order
- tvaA (BAN83916.1; 75 aa, + strand): thioviridamide precursor peptide. domain order PKS_Docking_Cterm
- tvaB (BAN83917.1; 275 aa, + strand): putative SARP family regulator. predicted role: regulatory
- tvaC (BAN83918.1; 377 aa, + strand): hypothetical protein. predicted role: biosynthetic; domains APH
- tvaD (BAN83919.1; 328 aa, + strand): hypothetical protein. predicted role: biosynthetic; domains HopA1
- tvaE (BAN83920.1; 308 aa, + strand): hypothetical protein. predicted role: biosynthetic; domains APH
- tvaF (BAN83921.1; 197 aa, + strand): putative flavoprotein decarboxylase. predicted role: biosynthetic, additional; domains Flavoprotein
- tvaG (BAN83922.1; 397 aa, + strand): putative methyltransferase
- tvaH (BAN83923.1; 452 aa, + strand): hypothetical protein. predicted role: biosynthetic; domains YcaO
- tvaI (BAN83924.1; 218 aa, + strand): TfuA-like core domain-containing protein. predicted role: biosynthetic; domains TfuA
- tvaJ (BAN83925.1; 280 aa, + strand): putative phytanoyl-CoA dioxygenase family protein. predicted role: biosynthetic, additional; domains PhyH
- tvaK (BAN83926.1; 220 aa, + strand): putative protease
- tvaL (BAN83927.1; 282 aa, + strand): hypothetical protein
- tvaM (BAN83928.1; 160 aa, - strand): putative regulatory protein
- tvaN (BAN83929.1; 1003 aa, + strand): putative LuxR family transcriptional regulator. predicted role: regulatory
- tvaO (BAN83930.1; 94 aa, + strand): hypothetical protein

References: PMID 23995943, PMID 28968491